RN7SL403P (Homo sapiens): relations recorded in Comparative Toxicogenomics Database

RN7SL403P is affected by testosterone [PMID 33359661].